# cg0702 regulon

Organism: Corynebacterium glutamicum ATCC 13032
Source: Abasy Atlas

Activated targets (1):
- cg0701: weak evidence
